Relations of Homo sapiens MIR4519 in Comparative Toxicogenomics Database, through Pathway Commons

MIR4519 is affected by decabromodiphenyl ether [PMID 34166751].